ING2: innate immunity interactions
Curated in InnateDB. Organism: Homo sapiens.

- APP interacts with ING2 (physical association). protein array, PMID 21832049